Regulon: UctR regulon
Organism: Thermotoga naphthophila RKU-10
Source: RegPrecise 3
Regulator type: Transcription factor
Regulation mode: repressor
Size: 3 genes in 1 operons
Method: comparative genomics reconstruction; positions are relative to the first gene's start codon
Biological process: Sugar utilization
Regulator family: RpiR
Regulator locus tag: Tnap_0962
Regulog: UctR - Thermotogales

Regulated operons:
- uctP-uctR-TM0327. Site: GAAAAAAATATTTTTAAC at -34 (score 6.5). Genes: uctP (Tnap_0961): Unknown carbohydrate transporter from TRAP family, substrate-binding component UctP; uctR (Tnap_0962): Unknown carbohydrate utilization transcriptional regulator UctR, RpiR; TM0327 (Tnap_0963): phosphoglycerate dehydrogenase TM0327, putative.
